Organism: Bos taurus
Type: enzyme
EC: 1.-.-.-
General function: Involved in dopamine beta-monooxygenase activity
Specific function: Ferric-chelate reductases reduce Fe(3+) to Fe(2+) before its transport from the endosome to the cytoplasm.

## Associated metabolites
Iron; Heme

Protein: Ferric-chelate reductase 1 (gene FRRS1, UniProt A2VE04, BMDBP00008)